MNXR157431: Formate dehydrogenase (cytochrome c553)

Reaction: 2 CO2 (MNXM13) + 2 H2O (WATER) = 2 H(+) (MNXM1) + 2 formate (MNXM39) + O2 (MNXM735438)
Mass and charge balanced.

The same reaction in each source database:
- BiGG FDH6 (Formate dehydrogenase (cytochrome c553)): 2 CO2 CO2 + 2 H2O H2O = 2 Formate + 2 H+ + O2 O2
